Curated chemical-gene interactions, Comparative Toxicogenomics Database (part 12 of 50)
Organism: Mus musculus

- mono-(2-ethylhexyl)phthalate promotes the reaction [[the compound co-treated with IFNG protein] results in increased expression of IL6 mRNA] (PMID 29718165)
- mono-(2-ethylhexyl)phthalate promotes the reaction [[the compound co-treated with IFNG protein] results in increased expression of TNF mRNA] (PMID 29718165)
- N-(2-cyclohexyloxy-4-nitrophenyl)methanesulfonamide inhibits the reaction [[the compound co-treated with IFNG protein] results in increased expression of NOS2 mRNA] (PMID 26748080)
- N-(2-cyclohexyloxy-4-nitrophenyl)methanesulfonamide inhibits the reaction [[the compound co-treated with IFNG protein] results in increased expression of PTGS2 mRNA] (PMID 26748080)
- NFKB1 gene mutant form inhibits the reaction [Ozone promotes the reaction [[the compound co-treated with IFNG protein] results in increased activity of NOS2 protein]] (PMID 15064226)
- NLRP3 protein affects the reaction [[the compound co-treated with IFNG protein] results in increased expression of IL1B protein] (PMID 36988325)
- NLRP3 protein affects the reaction [[the compound co-treated with IFNG protein] results in increased expression of IL6 protein] (PMID 36988325)
- NLRP3 protein affects the reaction [[the compound co-treated with IFNG protein] results in increased expression of PYCARD protein] (PMID 36988325)
- NLRP3 protein affects the reaction [[the compound co-treated with IFNG protein] results in increased expression of TNF protein] (PMID 36988325)
- notoginsenoside R1 inhibits the reaction [the compound results in increased expression of IFNG mRNA] (PMID 25472953)
- notoginsenoside R1 inhibits the reaction [the compound results in increased expression of IFNG protein] (PMID 23170834)
- NR1H4 gene mutant form promotes the reaction [the compound results in increased expression of IFNG mRNA] (PMID 22135065)
- Ozone inhibits the reaction [[[Industrial Waste results in increased abundance of Water Pollutants] which co-treated with naphthenic acid] inhibits the reaction [[the compound co-treated with IFNG] results in increased expression of NOS1 mRNA]] (PMID 21940034)
- Ozone inhibits the reaction [[Water Pollutants co-treated with naphthenic acid co-treated with the compound co-treated with IFNG] results in decreased expression of IL1 mRNA] (PMID 21940034)
- Ozone inhibits the reaction [[Water Pollutants co-treated with naphthenic acid co-treated with the compound co-treated with IFNG] results in increased expression of IL12B mRNA] (PMID 21940034)
- Ozone inhibits the reaction [[Water Pollutants co-treated with naphthenic acid co-treated with the compound co-treated with IFNG] results in increased expression of TNF mRNA] (PMID 21940034)
- Ozone promotes the reaction [[the compound co-treated with IFNG protein] results in increased activity of NOS2 protein] (PMID 15064226)
- Particulate Matter inhibits the reaction [the compound results in increased expression of IFNG mRNA] (PMID 15004186)
- Particulate Matter inhibits the reaction [the compound results in increased expression of IFNG protein] (PMID 15004186)
- phenyl-N-tert-butylnitrone inhibits the reaction [[the compound co-treated with IFNG protein] results in increased expression of NOS2 mRNA] (PMID 12794164)
- phenyl-N-tert-butylnitrone inhibits the reaction [[the compound co-treated with IFNG protein] results in increased expression of NOS2 protein] (PMID 12794164)
- pimagedine inhibits the reaction [[the compound co-treated with IFNG protein] results in increased activity of NOS2 protein] (PMID 12892526)
- pimagedine inhibits the reaction [[the compound co-treated with IFNG protein] results in increased metabolism of Nitric Oxide] (PMID 11498278)
- pimagedine inhibits the reaction [the compound promotes the reaction [IFNG protein results in increased abundance of Nitric Oxide]] (PMID 7689037)
- PPARA affects the reaction [the compound results in increased expression of IFNG protein] (PMID 21262334)
- [Quercetin co-treated with the compound] results in decreased expression of IFNG protein (PMID 38823456)
- Quercetin inhibits the reaction [[IFNG protein co-treated with the compound] results in increased abundance of Nitric Oxide] (PMID 22185406)
- Quercetin inhibits the reaction [[[the compound co-treated with IFNG protein] results in increased expression of NOS2 mRNA] which results in increased chemical synthesis of Nitric Oxide] (PMID 11020457)
- resiquimod inhibits the reaction [[IFNG protein co-treated with the compound] results in increased secretion of IL12B protein] (PMID 23890009)
- resolvin D1 inhibits the reaction [the compound results in increased secretion of IFNG protein] (PMID 21724996)
- resolvin D2 inhibits the reaction [the compound results in increased secretion of IFNG protein] (PMID 21724996)
- Resveratrol inhibits the reaction [[IFNG protein co-treated with the compound] results in increased expression of NOS2 mRNA] (PMID 25352548)
- Resveratrol inhibits the reaction [[IFNG protein co-treated with the compound] results in increased expression of TNF mRNA] (PMID 25352548)
- Resveratrol inhibits the reaction [[[the compound co-treated with IFNG protein] results in increased expression of NOS2 mRNA] which results in increased chemical synthesis of Nitric Oxide] (PMID 11020457)
- rhein inhibits the reaction [the compound results in increased expression of IFNG protein] (PMID 26784856)
- SENP6 protein inhibits the reaction [the compound results in increased secretion of IFNG protein] (PMID 26807181)
- [Silicon Dioxide co-treated with the compound] results in increased secretion of IFNG protein (PMID 22273745)
- Sirolimus inhibits the reaction [the compound results in increased secretion of IFNG protein] (PMID 21600178)
- SMYD2 mRNA affects the susceptibility to [the compound co-treated with IFNG protein] (PMID 29718165)
- [SMYD2 mRNA affects the susceptibility to [the compound co-treated with IFNG protein]] which results in decreased expression of IL6 mRNA (PMID 29718165)
- [SMYD2 mRNA affects the susceptibility to [the compound co-treated with IFNG protein]] which results in decreased expression of TNF mRNA (PMID 29718165)
- [SMYD2 mRNA affects the susceptibility to [the compound co-treated with IFNG protein]] which results in increased expression of MARCO mRNA (PMID 29718165)
- [SMYD2 mRNA affects the susceptibility to [the compound co-treated with IFNG protein]] which results in increased expression of MMP9 mRNA (PMID 29718165)
- [SMYD2 mRNA affects the susceptibility to [the compound co-treated with IFNG protein]] which results in increased expression of MSR1 mRNA (PMID 29718165)
- [SMYD2 mRNA affects the susceptibility to [the compound co-treated with IFNG protein]] which results in increased expression of SCARB1 mRNA (PMID 29718165)
- Sodium Benzoate inhibits the reaction [the compound results in increased secretion of IFNG protein] (PMID 26706697)
- Sodium Selenite inhibits the reaction [[the compound co-treated with IFNG protein] results in increased activity of SP1 protein] (PMID 15650415)
- Sodium Selenite inhibits the reaction [[the compound co-treated with IFNG protein] results in increased expression of SOD2 mRNA] (PMID 15650415)
- Sodium Selenite inhibits the reaction [[the compound co-treated with IFNG protein] results in increased expression of UCP2 mRNA] (PMID 15650415)
- SSTR4 gene mutant form promotes the reaction [the compound results in increased expression of IFNG protein] (PMID 19622729)
- Sulfapyridine inhibits the reaction [[the compound co-treated with IFNG protein] results in increased expression of IL12B protein] (PMID 11529938)
- Sulfasalazine inhibits the reaction [[the compound co-treated with IFNG protein] results in increased abundance of Nitric Oxide] (PMID 11529938)
- Sulfasalazine inhibits the reaction [[the compound co-treated with IFNG protein] results in increased expression of IL12B protein] (PMID 11529938)
- Sulfasalazine inhibits the reaction [[the compound co-treated with IFNG protein] results in increased expression of [IL12B protein binds to IL12A protein]] (PMID 11529938)
- Sulfasalazine inhibits the reaction [[the compound co-treated with IFNG protein] results in increased expression of NOS2 protein] (PMID 11529938)
- Sulfobromophthalein inhibits the reaction [[the compound co-treated with IFNG protein] results in increased expression of IL12B protein] (PMID 11907163)
- sulforaphane inhibits the reaction [[the compound co-treated with IFNG protein] results in increased expression of IL1B protein] (PMID 36988325)
- sulforaphane inhibits the reaction [[the compound co-treated with IFNG protein] results in increased expression of IL6 protein] (PMID 36988325)
- sulforaphane inhibits the reaction [[the compound co-treated with IFNG protein] results in increased expression of ITGAM protein] (PMID 36988325)
- sulforaphane inhibits the reaction [[the compound co-treated with IFNG protein] results in increased expression of NLRP3 protein] (PMID 36988325)
- sulforaphane inhibits the reaction [[the compound co-treated with IFNG protein] results in increased expression of PYCARD protein] (PMID 36988325)
- sulforaphane inhibits the reaction [[the compound co-treated with IFNG protein] results in increased expression of TNF protein] (PMID 36988325)
- Tacrolimus inhibits the reaction [[the compound co-treated with IFNG protein] results in increased expression of TRP53 protein] (PMID 10205001)
- t-butyloxycarbonyl-methionyl-leucyl-phenylalanine inhibits the reaction [resolvin D1 inhibits the reaction [the compound results in increased secretion of IFNG protein]] (PMID 21724996)
- tocotrienol, delta inhibits the reaction [[IFNG protein co-treated with the compound] results in increased abundance of Nitric Oxide] (PMID 22185406)
- tofacitinib inhibits the reaction [the compound results in increased expression of and results in increased secretion of IFNG protein] (PMID 21383241)
- trichostatin A affects the reaction [bisphenol A affects the susceptibility to [the compound co-treated with IFNG protein]] (PMID 29718165)
- trichostatin A inhibits the reaction [[bisphenol A affects the susceptibility to [the compound co-treated with IFNG protein]] which results in decreased expression of MARCO mRNA] (PMID 29718165)
- trichostatin A inhibits the reaction [[bisphenol A affects the susceptibility to [the compound co-treated with IFNG protein]] which results in increased expression of IL6 mRNA] (PMID 29718165)
- trichostatin A inhibits the reaction [[bisphenol A affects the susceptibility to [the compound co-treated with IFNG protein]] which results in increased expression of TNF mRNA] (PMID 29718165)
- trichostatin A promotes the reaction [[bisphenol A affects the susceptibility to [the compound co-treated with IFNG protein]] which results in decreased expression of NOS2 mRNA] (PMID 29718165)
- [Ursolic Acid co-treated with IFNG protein co-treated with the compound] results in increased expression of MRC1 mRNA (PMID 37019307)
- Ursolic Acid inhibits the reaction [[IFNG protein co-treated with the compound] results in decreased expression of PPARG protein] (PMID 37019307)
- Ursolic Acid inhibits the reaction [[IFNG protein co-treated with the compound] results in decreased expression of TIMP1 mRNA] (PMID 37019307)
- Ursolic Acid inhibits the reaction [[IFNG protein co-treated with the compound] results in decreased expression of TIMP1 protein] (PMID 37019307)
- Ursolic Acid inhibits the reaction [[IFNG protein co-treated with the compound] results in increased expression of MMP2 mRNA] (PMID 37019307)
- Ursolic Acid inhibits the reaction [[IFNG protein co-treated with the compound] results in increased expression of MMP2 protein] (PMID 37019307)
- Ursolic Acid inhibits the reaction [[IFNG protein co-treated with the compound] results in increased expression of MMP9 mRNA] (PMID 37019307)
- Ursolic Acid inhibits the reaction [[IFNG protein co-treated with the compound] results in increased expression of MMP9 protein] (PMID 37019307)
- Vehicle Emissions inhibits the reaction [the compound results in increased expression of IFNG mRNA] (PMID 15004186)
- Vehicle Emissions inhibits the reaction [the compound results in increased expression of IFNG protein] (PMID 15004186)
- [Water Pollutants co-treated with naphthenic acid co-treated with the compound co-treated with IFNG] results in decreased expression of IL1 mRNA (PMID 21940034)
- [Water Pollutants co-treated with naphthenic acid co-treated with the compound co-treated with IFNG] results in increased expression of IL12B mRNA (PMID 21940034)
- [Water Pollutants co-treated with naphthenic acid co-treated with the compound co-treated with IFNG] results in increased expression of TNF mRNA (PMID 21940034)
- wogonin inhibits the reaction [[the compound co-treated with IFNG protein] results in increased abundance of Dinoprostone] (PMID 23362215)
- wogonin inhibits the reaction [[the compound co-treated with IFNG protein] results in increased abundance of Nitric Oxide] (PMID 23362215)
- wogonin inhibits the reaction [[the compound co-treated with IFNG protein] results in increased expression of NOS2 mRNA] (PMID 23362215)
- wogonin inhibits the reaction [[the compound co-treated with IFNG protein] results in increased expression of NOS2 protein] (PMID 23362215)
- wogonin inhibits the reaction [[the compound co-treated with IFNG protein] results in increased expression of PTGS2 mRNA] (PMID 23362215)
- wogonin inhibits the reaction [[the compound co-treated with IFNG protein] results in increased expression of PTGS2 protein] (PMID 23362215)
- wogonin inhibits the reaction [[the compound co-treated with IFNG protein] results in increased phosphorylation of MAP2K1 protein] (PMID 23362215)
- wogonin inhibits the reaction [[the compound co-treated with IFNG protein] results in increased phosphorylation of MAP2K2 protein] (PMID 23362215)
- wogonin inhibits the reaction [[the compound co-treated with IFNG protein] results in increased phosphorylation of MAPK1 protein] (PMID 23362215)
- wogonin inhibits the reaction [[the compound co-treated with IFNG protein] results in increased phosphorylation of MAPK3 protein] (PMID 23362215)
- wogonin inhibits the reaction [[the compound co-treated with IFNG protein] results in increased phosphorylation of MAPK8 protein] (PMID 23362215)
- wogonin inhibits the reaction [[the compound co-treated with IFNG protein] results in increased phosphorylation of MAPK9 protein] (PMID 23362215)
- wogonin inhibits the reaction [[the compound co-treated with IFNG protein] results in increased phosphorylation of RELA protein] (PMID 23362215)
- wogonin inhibits the reaction [[the compound co-treated with IFNG protein] results in increased phosphorylation of SRC protein] (PMID 23362215)
- zinc chloride inhibits the reaction [[IFNG protein co-treated with the compound] promotes the reaction [NOS2 protein results in increased chemical synthesis of Nitric Oxide]] (PMID 8975779)
- Acetylcysteine inhibits the reaction [NOX4 protein promotes the reaction [[the compound co-treated with IFNG1 protein] results in increased expression of IL1B protein]] (PMID 36762617)
- Acetylcysteine inhibits the reaction [NOX4 protein promotes the reaction [[the compound co-treated with IFNG1 protein] results in increased expression of IL6 protein]] (PMID 36762617)
- Acetylcysteine inhibits the reaction [NOX4 protein promotes the reaction [[the compound co-treated with IFNG1 protein] results in increased expression of PKM protein]] (PMID 36762617)
- Acetylcysteine inhibits the reaction [NOX4 protein promotes the reaction [[the compound co-treated with IFNG1 protein] results in increased expression of TNF protein]] (PMID 36762617)
- [the compound co-treated with IFNG1 protein] results in increased expression of IL1B protein (PMID 36762617)
- [the compound co-treated with IFNG1 protein] results in increased expression of IL6 protein (PMID 36762617)
- [the compound co-treated with IFNG1 protein] results in increased expression of PKM protein (PMID 36762617)
- [the compound co-treated with IFNG1 protein] results in increased expression of TNF protein (PMID 36762617)
- NOX4 protein promotes the reaction [[the compound co-treated with IFNG1 protein] results in increased expression of IL1B protein] (PMID 36762617)
- NOX4 protein promotes the reaction [[the compound co-treated with IFNG1 protein] results in increased expression of IL6 protein] (PMID 36762617)
- NOX4 protein promotes the reaction [[the compound co-treated with IFNG1 protein] results in increased expression of PKM protein] (PMID 36762617)
- NOX4 protein promotes the reaction [[the compound co-treated with IFNG1 protein] results in increased expression of TNF protein] (PMID 36762617)
- Dexamethasone inhibits the reaction [the compound results in decreased expression of IFNGR1 mRNA] (PMID 22185406)
- Quercetin inhibits the reaction [the compound results in decreased expression of IFNGR1 mRNA] (PMID 22185406)
- tocotrienol, delta inhibits the reaction [the compound results in decreased expression of IFNGR1 mRNA] (PMID 22185406)
- Diethylhexyl Phthalate promotes the reaction [the compound results in increased secretion of IFNL2 protein] (PMID 37611859)
- [IGF1 protein co-treated with the compound] results in decreased expression of TLR4 mRNA (PMID 21371294)
- IGF1 protein inhibits the reaction [the compound results in increased expression of IL1B mRNA] (PMID 21371294)
- IGF1 protein inhibits the reaction [the compound results in increased expression of IL6 mRNA] (PMID 21371294)
- IGF1 protein inhibits the reaction [the compound results in increased localization of RELA protein] (PMID 21371294)
- [picropodophyllin co-treated with the compound] inhibits the reaction [IGF1 protein results in decreased expression of IL1B mRNA] (PMID 21371294)
- [picropodophyllin co-treated with the compound] inhibits the reaction [IGF1 protein results in decreased expression of IL6 mRNA] (PMID 21371294)
- [picropodophyllin co-treated with the compound] inhibits the reaction [IGF1 protein results in decreased expression of TLR4 mRNA] (PMID 21371294)
- [picropodophyllin co-treated with the compound] inhibits the reaction [IGF1 protein results in decreased expression of TNF mRNA] (PMID 21371294)
- 2,5,2',5'-tetrachlorobiphenyl inhibits the reaction [3,4,5,3',4'-pentachlorobiphenyl inhibits the reaction [the compound results in increased expression of IGH mRNA]] (PMID 12628580)
- 2,5,2',5'-tetrachlorobiphenyl inhibits the reaction [Tetrachlorodibenzodioxin inhibits the reaction [the compound results in increased expression of IGH mRNA]] (PMID 12628580)
- 3,4,5,3',4'-pentachlorobiphenyl inhibits the reaction [the compound results in increased expression of IGH mRNA] (PMID 12628580)
- Carbaryl inhibits the reaction [the compound results in increased expression of IGH protein] (PMID 19447539)
- indolo(3,2-b)carbazole inhibits the reaction [the compound results in increased expression of IGH protein] (PMID 19447539)
- the compound inhibits the reaction [Tetrachlorodibenzodioxin promotes the reaction [RELB protein binds to IGH enhancer]] (PMID 26377645)
- the compound promotes the reaction [Tetrachlorodibenzodioxin promotes the reaction [RELA protein binds to IGH enhancer]] (PMID 26377645)
- Omeprazole inhibits the reaction [the compound results in increased expression of IGH protein] (PMID 19447539)
- Primaquine inhibits the reaction [the compound results in increased expression of IGH protein] (PMID 19447539)
- Tetrachlorodibenzodioxin inhibits the reaction [the compound results in increased expression of IGH mRNA] (PMID 12628580, 18483191)
- Tetrachlorodibenzodioxin inhibits the reaction [the compound results in increased expression of IGH protein] (PMID 19447539)
- Tetrachlorodibenzodioxin affects the reaction [the compound results in increased expression of IGHA mRNA] (PMID 14718603)
- Tetrachlorodibenzodioxin inhibits the reaction [the compound results in increased expression of IGK mRNA] (PMID 14600275, 18483191, 19675145)
- Clopidogrel inhibits the reaction [the compound results in increased expression of IGLV1 mRNA] (PMID 19172522)
- (+)-JQ1 compound inhibits the reaction [the compound results in increased expression of IGTP mRNA] (PMID 25890327)
- methyldithiocarbamate inhibits the reaction [the compound affects the expression of IGTP mRNA] (PMID 24056979)
- genipin inhibits the reaction [the compound results in increased expression of IIGP1 mRNA] (PMID 22687549)
- methyldithiocarbamate inhibits the reaction [the compound affects the expression of IIGP1 mRNA] (PMID 24056979)
- 2-(4-morpholinyl)-8-phenyl-4H-1-benzopyran-4-one inhibits the reaction [the compound results in increased phosphorylation of IKBKB protein] (PMID 18789402)
- 3-O-beta-D-glucopyranosyl-spinasterol inhibits the reaction [the compound results in increased phosphorylation of IKBKB protein] (PMID 22595195)
- Bee Venoms inhibits the reaction [the compound results in increased activity of IKBKB protein] (PMID 17067557)
- Curcumin inhibits the reaction [the compound results in increased phosphorylation of IKBKB protein] (PMID 20054000)
- Dipyridamole inhibits the reaction [the compound results in increased activity of IKBKB protein] (PMID 16765938)
- ent-1,3,6,11-tetrahydroxykaur-16-ene-15-one 3,11-diacetate inhibits the reaction [the compound results in increased degradation of IKBKB protein] (PMID 17541474)
- epimuqubilin A inhibits the reaction [the compound results in increased phosphorylation of IKBKB protein] (PMID 22180763)
- ginsenoside Re inhibits the reaction [the compound results in increased phosphorylation of IKBKB protein] (PMID 22849695)
- Glucosamine analog inhibits the reaction [the compound results in increased expression of IKBKB protein] (PMID 18786831)
- glutamyl-(2-(((3,4-dihydro-2,5,7,8-tetramethyl-2-(4,8,12-trimethyltridecyl)-2H-1-benzopyran-6-yl)oxy)carbonyl)-3-((2-(1H-indol-3-yl)ethyl)amino)-3-oxopropyl)-cysteinyl-glycine sodium salt inhibits the reaction [[the compound results in increased activity of IRAK1 protein] which results in increased phosphorylation of IKBKB protein] (PMID 21276822)
- Gold Sodium Thiomalate inhibits the reaction [the compound results in increased activity of IKBKB protein] (PMID 10820281)
- homoeriodictyol inhibits the reaction [the compound results in increased phosphorylation of IKBKB protein] (PMID 31850465)
- hydroquinone inhibits the reaction [the compound results in increased phosphorylation of IKBKB protein] (PMID 20054000)
- [the compound results in increased activity of IRAK1 protein] which results in increased phosphorylation of IKBKB protein (PMID 21276822)
- Melitten inhibits the reaction [the compound results in increased activity of IKBKB protein] (PMID 17067557)
- monotropein inhibits the reaction [the compound results in increased activity of IKBKB protein] (PMID 23261679)
- protocatechuic acid inhibits the reaction [the compound results in increased expression of IKBKB protein] (PMID 36807594)
- protosappanin A inhibits the reaction [the compound results in increased phosphorylation of IKBKB protein] (PMID 23000519)
- Quercetin inhibits the reaction [the compound results in increased activity of IKBKB protein] (PMID 16171798)
- rhoifolin inhibits the reaction [the compound results in increased phosphorylation of IKBKB protein] (PMID 32617861)
- SB 203580 inhibits the reaction [the compound results in increased activity of IKBKB protein] (PMID 16765938)
- scutellarein tetramethyl ether inhibits the reaction [the compound results in increased phosphorylation of IKBKB protein] (PMID 23535395)
- the compound promotes the reaction [the compound results in increased phosphorylation of IKBKE protein] (PMID 25780039)
- 1,1-dimethylbutyl-1-deoxy-Delta(9)-THC promotes the reaction [the compound results in increased secretion of IL10 protein] (PMID 15821753)
- 1,5-anhydrofructose promotes the reaction [the compound results in increased secretion of IL10 protein] (PMID 19559007)
- 1-dodecylsulfonyl-5N,6O-oxomethylidenenojirimycin inhibits the reaction [the compound results in decreased expression of IL10 mRNA] (PMID 29191728)
- 2-(2-amino-3-methoxyphenyl)-4H-1-benzopyran-4-one inhibits the reaction [the compound results in increased secretion of IL10 protein] (PMID 15821753)
- 2'-hydroxyflavanone inhibits the reaction [the compound results in increased secretion of IL10 protein] (PMID 32800949)
- 3,4-dihydroxybenzohydroxamic acid inhibits the reaction [the compound results in increased secretion of IL10 protein] (PMID 25843059)
- 4-cresol sulfate promotes the reaction [the compound results in increased expression of IL10 protein] (PMID 26784855)
- 4-hydroxyisoleucine inhibits the reaction [the compound results in decreased secretion of IL10 protein] (PMID 33298044)
- 5,8,11,14-Eicosatetraynoic Acid inhibits the reaction [the compound results in increased secretion of IL10 protein] (PMID 16313356)
- 8-hydroxyeicosatetraenoic acid inhibits the reaction [the compound results in increased secretion of IL10 protein] (PMID 16313356)
- Acetylcysteine inhibits the reaction [[Ethanol co-treated with the compound] results in increased expression of IL10 protein] (PMID 37860953)
- Adenosine promotes the reaction [the compound results in increased secretion of IL10 protein] (PMID 11023991)
- Adenylate Cyclase Toxin promotes the reaction [the compound results in increased expression of IL10 protein] (PMID 14977963)
- Aflatoxin B1 inhibits the reaction [the compound results in increased secretion of IL10 protein] (PMID 22445859)
- Aflatoxin B1 promotes the reaction [the compound results in increased secretion of IL10 protein] (PMID 22445859)
- aflatoxin B2 inhibits the reaction [the compound results in increased secretion of IL10 protein] (PMID 22445859)
- aflatoxin G1 inhibits the reaction [the compound results in increased secretion of IL10 protein] (PMID 22445859)
- Apigenin inhibits the reaction [the compound results in increased expression of IL10 mRNA] (PMID 16934226)
- baicalein inhibits the reaction [the compound results in decreased expression of IL10 mRNA] (PMID 38664950)
- bardoxolone methyl inhibits the reaction [the compound results in increased expression of and results in increased secretion of IL10 protein] (PMID 26918785)
- bardoxolone methyl inhibits the reaction [the compound results in increased expression of IL10 mRNA] (PMID 26918785)
- Benzene inhibits the reaction [the compound results in increased expression of IL10 protein] (PMID 34624356)
- [Benzo(a)pyrene co-treated with the compound] results in increased expression of IL10 mRNA (PMID 17275222)
- Berberine affects the reaction [the compound affects the expression of IL10 mRNA] (PMID 21867779)
- bisphenol A promotes the reaction [the compound results in increased secretion of IL10 protein] (PMID 24189131)
- Buthionine Sulfoximine inhibits the reaction [the compound results in increased secretion of IL10 protein] (PMID 19339665)
- Buthionine Sulfoximine promotes the reaction [methyldithiocarbamate promotes the reaction [the compound results in increased secretion of IL10 protein]] (PMID 19339665)
- Cannabidiol promotes the reaction [the compound results in increased expression of IL10 protein] (PMID 32345916)
- Carbon Monoxide promotes the reaction [the compound results in increased secretion of IL10 protein] (PMID 21444764)
- Citrinin inhibits the reaction [the compound results in increased expression of IL10 mRNA] (PMID 22771370)
- Citrinin inhibits the reaction [the compound results in increased expression of IL10 protein] (PMID 22771370)
- coagulin-L inhibits the reaction [the compound results in increased expression of IL10 protein] (PMID 27568862)
- cobaltiprotoporphyrin inhibits the reaction [[the compound co-treated with Galactosamine] results in increased expression of IL10 protein] (PMID 15486963)
- cordycepin inhibits the reaction [the compound results in increased expression of IL10 mRNA] (PMID 28962083)
- Cryptoxanthins inhibits the reaction [the compound results in increased expression of IL10 mRNA] (PMID 26686910)
- Cycloheximide inhibits the reaction [the compound results in increased expression of IL10 mRNA] (PMID 22183712)
- DCB-SLE1 inhibits the reaction [the compound results in increased secretion of IL10 protein] (PMID 21677146)
- Dexamethasone affects the reaction [[the compound co-treated with IL10 protein] affects the activity of MPO protein] (PMID 37177863)
- Dexamethasone inhibits the reaction [the compound results in increased expression of IL10 mRNA] (PMID 21511011)
- Dexamethasone inhibits the reaction [the compound results in increased expression of IL10 protein] (PMID 27568862)
- Dexamethasone promotes the reaction [the compound results in increased expression of IL10 protein] (PMID 37177863)
- dimethylacetamide inhibits the reaction [the compound results in increased secretion of IL10 protein] (PMID 27782292)
- Dobutamine inhibits the reaction [the compound results in increased expression of IL10 protein] (PMID 11605937)
- dorsomorphin inhibits the reaction [the compound results in increased expression of IL10 mRNA] (PMID 24465016)
- dorsomorphin inhibits the reaction [Quercetin promotes the reaction [the compound results in increased expression of IL10 mRNA]] (PMID 24465016)
- Dronabinol promotes the reaction [the compound results in increased expression of and results in increased secretion of IL10 protein] (PMID 26824325)
- [Ethanol co-treated with the compound co-treated with Silymarin] results in increased expression of IL10 protein (PMID 37860953)

Compound: Lipopolysaccharides (MeSH D008070)
